Curated chemical-gene interactions, Comparative Toxicogenomics Database
Organism: Homo sapiens

The compound affects the activity of protein:
- HTR3A (PMID 18635474)

Interactions in context:
- CYB5A protein promotes the reaction [CYP3A4 protein affects the metabolism of the compound] (PMID 15557344)
- CYB5A protein promotes the reaction [CYP3A5 protein affects the metabolism of the compound] (PMID 15557344)
- CYP3A4 protein affects the metabolism of the compound (PMID 15557344, 15731592)
- CYP3A5 protein affects the metabolism of the compound (PMID 15557344, 15731592, 17554244)
- Ketoconazole inhibits the reaction [CYP3A5 protein affects the metabolism of the compound] (PMID 15731592)
- Troleandomycin inhibits the reaction [CYP3A5 protein affects the metabolism of the compound] (PMID 15731592)
- CYP3A7 protein affects the metabolism of the compound (PMID 15557344)

Effects on cell and tissue processes:
- the compound affects regulation of blood pressure, in Arteries (PMID 1683182, 16931977, 3919524)
- the compound affects regulation of blood pressure, in Cardiovascular System (PMID 12216602)
- [the compound co-treated with Propofol] results in decreased regulation of blood pressure, in Arteries (PMID 1683182)
- the compound results in decreased regulation of blood pressure, in Arteries (PMID 15167427)
- the compound affects regulation of heart rate, in Heart (PMID 1477693, 1683182)
- the compound inhibits the reaction [Pancuronium promotes the reaction [Thiopental results in increased regulation of heart rate]], in Heart (PMID 1352931)
- the compound inhibits the reaction [Thiopental results in increased regulation of heart rate], in Heart (PMID 1352931)
- the compound results in decreased regulation of heart rate, in Heart (PMID 15167427, 15595588)
- the compound results in increased regulation of heart rate, in Heart (PMID 3919524)

Compound: Alfentanil (MeSH D015760)
